# Detomidine
KEGG drug group DG01318

Class:
  Cardiovascular agent
  DG01456  Adrenergic receptor agonist
  DG01450  alpha-Adrenergic receptor agonist
  DG01449  alpha2-Adrenergic receptor agonist

Members:
  D07795  Detomidine (INN)
  D03702  Detomidine hydrochloride (USAN)
